Pathway figure: Targeted therapy based on ubiquitin-specific proteases, signalling pathways and E3 ligases in non-small-cell lung cancer
Paper: Targeted therapy based on ubiquitin-specific proteases, signalling pathways and E3 ligases in non-small-cell lung cancer. Yu-Chen Yang, et al. Front Oncol. 2023;13:1120828. PMC10036052, F1

Caption: Schematic representation of the ubiquitin–proteasome pathway and PROTACs. (A) A PROTAC, which has an E3 ligase ligand at one end and a protein ligand at the other end, is connected by a linker in the middle to form a ternary complex: target protein–PROTAC–E3. Eventually, the target protein is degraded by the 26S proteasome, and the PROTAC is retained. (B) Monoubiquitination. (C) Multiubiquitination. (D) Polyubiquitination. (E) DUB-mediated deubiquitination (which disconnects target proteins from Ub). (F) Protein degradation products.
